Generic Transcription Pathway
Signed pathway graph from Reactome. Organism: Homo sapiens.

DRIP coactivator complex is a complex of MED4, MED6, MED24, MED7, CCNC, MED10, MED14, CDK8, MED12, MED16, MED17, MED1, MED23, UniProt:Q9UHV7 MED13
TRAP coactivator complex is a complex of CDK8, MED7, UniProt:Q9UHV7 MED13, MED14, MED16, CCNC, MED1, MED27, MED12, MED17, MED10, MED23, MED20, MED6, MED4, MED24, MED31, MED30
ARC coactivator complex is a complex of MED4, MED17, MED24, MED12, MED16, MED1, MED23, CDK8, MED6, MED15, MED25, MED7, MED26, UniProt:Q9UHV7 MED13, MED14, MED8, CCNC, MED10

Genes (23): ARC, CCNC, CDK8, MED1, MED10, MED12, MED13, MED14, MED15, MED16, MED17, MED20, MED23, MED24, MED25, MED26, MED27, MED30, MED31, MED4, MED6, MED7, MED8